MNXR153230: R05809

Reaction: S-adenosyl-L-homocysteine + cobalt-precorrin-4 = S-adenosyl-L-methionine + Co-precorrin-3
Mass and charge balanced.
Compounds:
- S-adenosyl-L-homocysteine (MNXM1102167; chebi:57856), C14H20N6O5S, charge 0, SMILES NC1=NC=NC2=C1N=CN2[C@@H]1O[C@H](CSCC[C@H]([NH3+])C(=O)[O-])[C@@H](O)[C@H]1O
- cobalt-precorrin-4 (MNXM732834; metacycM:CPD-9041), C44H43CoN4O16, charge -7, SMILES CC1OC(=O)C[C@@]2(C)[C@H](CCC(=O)[O-])C3=CC4=[N+]5C(=CC6=C(CC(=O)[O-])C(CCC(=O)[O-])=C7CC8=[N+]9C(=C(CC(=O)[O-])[C@@]8(C)CCC(=O)[O-])C12N3[Co-2]95N67)[C@@H](CCC(=O)[O-])[C@]4(C)CC(=O)[O-]
- S-adenosyl-L-methionine (MNXM1363767; chebi:59789), C15H23N6O5S, charge 1, SMILES C[S+](CC[C@H]([NH3+])C(=O)[O-])C[C@H]1O[C@@H](N2C=NC3=C2N=CN=C3N)[C@H](O)[C@@H]1O
- Co-precorrin-3 (MNXM741455; chebi:60060), C43H40CoN4O16, charge -8, SMILES CC1=C2[N+]3=C(C=C4N5C(=CC6=[N+]7C(=C(CCC(=O)[O-])C6CC(=O)[O-])CC6=C(CCC(=O)[O-])C(CC(=O)[O-])=C1N6[Co-2]573)[C@@H](CCC(=O)[O-])[C@]4(C)CC(=O)[O-])C(CCC(=O)[O-])C2(C)CC(=O)[O-]
EC numbers: 2.1.1.131 (precorrin-3B C(17)-methyltransferase)

The same reaction in each source database:
- MetaCyc RXN-8761: S-adenosyl-L-methionine + cobalt-precorrin-3 => cobalt-precorrin-4 + S-adenosyl-L-homocysteine
- ModelSEED rxn04047 (R05809; cobalt-precorrin-3 (C17)-methyltransferase; precorrin-3B C17-methyltransferase): S-Adenosyl-L-methionine + Cobalt-precorrin 3 = S-Adenosyl-homocysteine + H+ + Cobalt-precorrin 4
